Organism: Clostridioides difficile (strain 630) (Peptoclostridium difficile)

Member: Phospho-N-acetylmuramoyl-pentapeptide-transferase, gene mraY (CD630_26540), UniProt Q182Y8, EC 2.7.8.13
  UDP-N-acetyl-alpha-D-muramoyl-L-alanyl-gamma-D-glutamyl-meso-2,6-diaminopimeloyl-D-alanyl-D-alanine + di-trans,octa-cis-undecaprenyl phosphate = di-trans,octa-cis-undecaprenyl diphospho-N-acetyl-alpha-D-muramoyl-L-alanyl-D-glutamyl-meso-2,6-diaminopimeloyl-D-alanyl-D-alanine + UMP [RHEA:28386]
  Cofactors: Mg(2+)
  Location: Cell membrane; Multi-pass membrane protein
  Evidence for the pathway: by sequence model
Member: UDP-N-acetylenolpyruvoylglucosamine reductase, gene murB (CD630_34020), UniProt Q180P9, EC 1.3.1.98
  UDP-N-acetyl-alpha-D-muramate + NADP(+) = UDP-N-acetyl-3-O-(1-carboxyvinyl)-alpha-D-glucosamine + NADPH + H(+) [RHEA:12248]
  Cofactors: FAD
  Location: Cytoplasm
  Evidence for the pathway: by sequence model
Member: UDP-N-acetylmuramate--L-alanine ligase, gene murC (CD630_35180), UniProt Q181B7, EC 6.3.2.8
  UDP-N-acetyl-alpha-D-muramate + L-alanine + ATP = UDP-N-acetyl-alpha-D-muramoyl-L-alanine + ADP + phosphate + H(+) [RHEA:23372]
  Location: Cytoplasm
  Function: Cell wall formation.
  Evidence for the pathway: by sequence model
Member: UDP-N-acetylmuramoylalanine--D-glutamate ligase, gene murD (CD630_26530), UniProt Q182Y7, EC 6.3.2.9
  UDP-N-acetyl-alpha-D-muramoyl-L-alanine + D-glutamate + ATP = UDP-N-acetyl-alpha-D-muramoyl-L-alanyl-D-glutamate + ADP + phosphate + H(+) [RHEA:16429]
  Location: Cytoplasm
  Function: Cell wall formation. Catalyzes the addition of glutamate to the nucleotide precursor UDP-N-acetylmuramoyl-L-alanine (UMA).
  Evidence for the pathway: by sequence model
Member: UDP-N-acetylmuramoyl-L-alanyl-D-glutamate--2,6-diaminopimelate ligase, gene murE (CD630_26640), UniProt Q182Z8, EC 6.3.2.13
  UDP-N-acetyl-alpha-D-muramoyl-L-alanyl-D-glutamate + meso-2,6-diaminopimelate + ATP = UDP-N-acetyl-alpha-D-muramoyl-L-alanyl-gamma-D-glutamyl-meso-2,6-diaminopimelate + ADP + phosphate + H(+) [RHEA:23676]
  Cofactors: Mg(2+)
  Location: Cytoplasm
  Function: Catalyzes the addition of meso-diaminopimelic acid to the nucleotide precursor UDP-N-acetylmuramoyl-L-alanyl-D-glutamate (UMAG) in the biosynthesis of bacterial cell-wall peptidoglycan.
  Evidence for the pathway: by sequence model
Member: UDP-N-acetylglucosamine--N-acetylmuramyl-(pentapeptide) pyrophosphoryl-undecaprenol N-acetylglucosamine transferase, gene murG (CD630_26510), UniProt Q182Y6, EC 2.4.1.227
  di-trans,octa-cis-undecaprenyl diphospho-N-acetyl-alpha-D-muramoyl-L-alanyl-D-glutamyl-meso-2,6-diaminopimeloyl-D-alanyl-D-alanine + UDP-N-acetyl-alpha-D-glucosamine = di-trans,octa-cis-undecaprenyl diphospho-[N-acetyl-alpha-D-glucosaminyl-(1->4)]-N-acetyl-alpha-D-muramoyl-L-alanyl-D-glutamyl-meso-2,6-diaminopimeloyl-D-alanyl-D-alanine + UDP + H(+) [RHEA:31227]
  Location: Cell membrane; Peripheral membrane protein; Cytoplasmic side
  Evidence for the pathway: by sequence model

Pathway: peptidoglycan biosynthesis (cell wall biogenesis) in Clostridioides difficile (strain 630) (Peptoclostridium difficile).
